Receptor: Mpz
Organism: Mus musculus
Protein name: Myelin protein P0

Ligands in cell-cell communication lists:
1. Mpz (Myelin protein P0): listed by Baccin 2020, CellChatDB v2, ConnectomeDB2025, NicheNet v1; MPZ signalling; cell-cell contact; KEGG: mmu04514; inferred from the human pair; membrane ligand; curators' verdict: correct; PMID 37542466
2. Nfasc (Neurofascin): listed by NicheNet v1; predicted